# GPI-GnT activity complex

Organism: Homo sapiens

## Subunits
Phosphatidylinositol N-acetylglucosaminyltransferase subunit A (PIGA, UniProt P37287), EC 2.4.1.198. Necessary for the synthesis of N-acetylglucosaminyl-phosphatidylinositol, the very early intermediate in GPI-anchor biosynthesis.
Phosphatidylinositol N-acetylglucosaminyltransferase subunit C (PIGC, UniProt Q92535), EC 2.4.1.198. Part of the complex catalyzing the transfer of N-acetylglucosamine from UDP-N-acetylglucosamine to phosphatidylinositol, the first step of GPI biosynthesis.
Phosphatidylinositol N-acetylglucosaminyltransferase subunit H (PIGH, UniProt Q14442), EC 2.4.1.198. Part of the complex catalyzing the transfer of N-acetylglucosamine from UDP-N-acetylglucosamine to phosphatidylinositol, the first step of GPI biosynthesis.
Phosphatidylinositol N-acetylglucosaminyltransferase subunit Q (PIGQ, UniProt Q9BRB3), EC 2.4.1.198. Part of the complex catalyzing the transfer of N-acetylglucosamine from UDP-N-acetylglucosamine to phosphatidylinositol, the first step of GPI biosynthesis.